RHEA:68256: L-cystine(in) + Na(+)(in) = L-cystine(out) + Na(+)(out)

Left side:
- L-cystine [L-cystine zwitterion] (inside): CHEBI:35491; formula C6H12N2O4S2, charge 0; SMILES [NH3+][C@@H](CSSC[C@H]([NH3+])C(=O)[O-])C(=O)[O-]
- Na(+) [sodium(1+)] (inside): CHEBI:29101; formula Na, charge 1; SMILES [Na+]
Right side:
- L-cystine [L-cystine zwitterion] (outside): CHEBI:35491; formula C6H12N2O4S2, charge 0; SMILES [NH3+][C@@H](CSSC[C@H]([NH3+])C(=O)[O-])C(=O)[O-]
- Na(+) [sodium(1+)] (outside): CHEBI:29101; formula Na, charge 1; SMILES [Na+]
Reaction SMILES (left to right): [NH3+][C@@H](CSSC[C@H]([NH3+])C(=O)[O-])C(=O)[O-].[Na+]>>[NH3+][C@@H](CSSC[C@H]([NH3+])C(=O)[O-])C(=O)[O-].[Na+]
Status: approved, transport across a membrane, chemically balanced.

Literature: PMID:15286787
